Reaction: H2O + O2 + 1-Nitropropane <-> H2O2 + Propanal + Nitrite (SABIO-RK)
MetaNetX Reaction: MNXR172641

Fusarium oxysporum: nitroalkane oxidase (EC 1.7.3.1), Q8X1D8. Source: Purification and properties of nitroalkane oxidase from Fusarium oxysporum (PMID 22538).
  - H2O + 1-Nitropropane + O2 => Propanal + H2O2 + Nitrite; tissue mycelium; cofactor FAD; rate law Michaelis-Menten; pH 8, 37 °C; concentration(FAD) 0.0001 M, concentration(1-Nitropropane) 0 to 0.05 M, Km(1-Nitropropane) 0.00154 M
  - 1-Nitropropane + H2O + O2 => H2O2 + Nitrite + Propanal; tissue mycelium; cofactor FAD; rate law Michaelis-Menten; pH 8, 37 °C; concentration(FAD) 0 to 0.0001 M, Km(FAD) 1.33e-06 M, concentration(1-Nitropropane) 0.05 M